dpf3 (ZFIN:ZDB-GENE-041014-190)
GO-CAM causal activity model. Organism: Danio rerio.

Annotated activities:
- dpf3 has histone binding [PMID 18765789]
- dpf3 acts causally upstream of or within cardiac muscle tissue morphogenesis [PMID 18765789]
- dpf3 acts causally upstream of or within regulation of DNA-templated transcription [PMID 18765789]
- dpf3 acts causally upstream of or within chromatin remodeling [PMID 18765789]
- dpf3 acts causally upstream of or within muscle organ morphogenesis [PMID 18765789]
Other statements:
- dpf3 (part of SWI/SNF complex) [PMID 18765789]